# Quazepam
KEGG compound C07336

Properties:
Formula: C17H11ClF4N2S
Exact mass: 386.0268
Mol weight: 386.7943

Comment:
Same as: D00457

Cross-references:
CAS: 36735-22-5
PubChem: 9543
ChEBI: 8694
NIKKAJI: J17.787C
